Acot8 (MGI:MGI:2158201)
GO-CAM causal activity model. Organism: Mus musculus.

Annotated activities:
- Acot8 has fatty acyl-CoA hydrolase activity [direct assay: PMID 11673457]
- Acot8 acts causally upstream of or within acyl-CoA metabolic process [direct assay: PMID 11673457]
Other statements:
- Acot8 (located in mitochondrion (part of brain)) [high throughput direct assay: PMID 14651853]
- Acot8 (located in mitochondrion (part of heart)) [high throughput direct assay: PMID 14651853]
- Acot8 (located in mitochondrion (part of liver)) [high throughput direct assay: PMID 14651853]
- Acot8 (located in mitochondrion (part of metanephros)) [high throughput direct assay: PMID 14651853]